Folate biosynthesis

ModelSEED model template for Gram-positive bacteria, version 7. Each reaction is followed by the functional roles that bring it into a model.

H2O + GTP => Formamidopyrimidine nucleoside triphosphate (rxn00302; conditional)
  requires: GTP cyclohydrolase I (EC 3.5.4.16) type 1 OR GTP cyclohydrolase I (EC 3.5.4.16) type 2
H2O + Formamidopyrimidine nucleoside triphosphate <=> Formate + H+ + 2,5-Diaminopyrimidine nucleoside triphosphate (rxn03419; conditional)
  requires: GTP cyclohydrolase I (EC 3.5.4.16) type 1 OR GTP cyclohydrolase I (EC 3.5.4.16) type 2
2,5-Diaminopyrimidine nucleoside triphosphate <=> 2,5-Diamino-6-(5'-triphosphoryl-3',4'-trihydroxy-2'-oxopentyl)- amino-4-oxopyrimidine (rxn03421; conditional)
  requires: GTP cyclohydrolase I (EC 3.5.4.16) type 1 OR GTP cyclohydrolase I (EC 3.5.4.16) type 2 OR Adenine deaminase (EC 3.5.4.2)
2,5-Diamino-6-(5'-triphosphoryl-3',4'-trihydroxy-2'-oxopentyl)- amino-4-oxopyrimidine => H2O + 7,8-Dihydroneopterin 3'-triphosphate (rxn03174; conditional)
  requires: GTP cyclohydrolase I (EC 3.5.4.16) type 1 OR GTP cyclohydrolase I (EC 3.5.4.16) type 2 OR GTP cyclohydrolase 1 type 2 homolog YbgI
7,8-Dihydroneopterin 3'-triphosphate <=> Triphosphate + 6-Pyruvoyltetrahydropterin (rxn02986; conditional)
  requires: 6-pyruvoyl tetrahydrobiopterin synthase (EC 4.2.3.12)
NADP + 6-Lactoyl-5,6,7,8-tetrahydropterin <=> NADPH + H+ + 6-Pyruvoyltetrahydropterin (rxn02985; conditional)
  requires: Sepiapterin reductase (EC 1.1.1.153)
L-Glutamine + Chorismate <=> L-Glutamate + ADC (rxn01257; conditional)
  requires: Para-aminobenzoate synthase, amidotransferase component (EC 2.6.1.85) AND Para-aminobenzoate synthase, aminase component (EC 2.6.1.85)
ATP + L-Glutamate + Tetrahydrofolate => ADP + Phosphate + H+ + THF-L-glutamate (rxn00689; conditional)
  requires: Alternative Folylglutamate Synthase OR Folylpolyglutamate synthase (EC 6.3.2.17)
NADH + H+ + Dihydrobiopterin <=> NAD + Tetrahydrobiopterin (rxn01313; conditional)
  requires: Dihydropteridine reductase (EC 1.5.1.34) OR 6,7-dihydropteridine reductase (EC 1.5.1.34)
NADPH + H+ + Dihydrobiopterin <=> NADP + Tetrahydrobiopterin (rxn01314; conditional)
  requires: Dihydropteridine reductase (EC 1.5.1.34) OR 6,7-dihydropteridine reductase (EC 1.5.1.34)
NADP + Tetrahydrobiopterin <=> NADPH + H+ + 6-Lactoyl-5,6,7,8-tetrahydropterin (rxn01324; conditional)
  requires: Sepiapterin reductase (EC 1.1.1.153)
NADP + H4MPT <=> NADPH + H+ + 7,8-Dihydromethanopterin (rxn02430; conditional)
  requires: dihydromethanopterin reductase [NAD(P)+] (EC 1.5.1.47)
2 NADP + Base Q <=> 2 NADPH + 3 H+ + 7-Cyano-7-deazaguanine (rxn07436; conditional)
  requires: NADPH-dependent 7-cyano-7-deazaguanine reductase (EC 1.7.1.13)
ATP + L-Glutamate + Dihydropteroate => ADP + Phosphate + H+ + Dihydrofolate (rxn01603; conditional)
  requires: Alternative Folylglutamate Synthase OR (Folylpolyglutamate synthase (EC 6.3.2.17) AND Dihydrofolate synthase (EC 6.3.2.12))
ABEE + 6-hydroxymethyl dihydropterin <=> H2O + Dihydropteroate (rxn02200; conditional)
  requires: Dihydropteroate synthase (EC 2.5.1.15) OR 2-amino-4-hydroxy-6-hydroxymethyldihydropteridine pyrophosphokinase (EC 2.7.6.3) OR Dihydropteroate synthase type-2 (EC 2.5.1.15)
ABEE + 2-Amino-4-hydroxy-6-hydroxymethyl-7-8-dihydropteridinediphosphate => PPi + H+ + Dihydropteroate (rxn02201; conditional)
  requires: Dihydropteroate synthase (EC 2.5.1.15) OR 2-amino-4-hydroxy-6-hydroxymethyldihydropteridine pyrophosphokinase (EC 2.7.6.3) OR Dihydropteroate synthase type-2 (EC 2.5.1.15)
ATP + 6-hydroxymethyl dihydropterin => AMP + H+ + 2-Amino-4-hydroxy-6-hydroxymethyl-7-8-dihydropteridinediphosphate (rxn02503; conditional)
  requires: 2-amino-4-hydroxy-6-hydroxymethyldihydropteridine pyrophosphokinase (EC 2.7.6.3) OR 2-amino-4-hydroxy-6- hydroxymethyldihydropteridine pyrophosphokinase
Dihydroneopterin <=> Glycolaldehyde + 6-hydroxymethyl dihydropterin (rxn02504; conditional)
  requires: Dihydroneopterin aldolase (EC 4.1.2.25) OR Putative dihydroneopterin aldolase protein (EC 4.1.2.25)
3 H2O + 7,8-Dihydroneopterin 3'-triphosphate => 3 Phosphate + 3 H+ + Dihydroneopterin (rxn03167; conditional)
  requires: Alkaline phosphatase (EC 3.1.3.1) OR Putative DHNTP pyrophosphatase OR putative alkaline phosphatase OR similar to alkaline phosphatase phoA( EC:3.1.3.1 ) OR Alkaline phosphatase D OR probable alkaline phosphatase D [Precursor]( EC:3.1.3.1 ) OR secreted alkaline phosphatase OR phosphodiesterase/alkaline phosphatase D OR putative secreted alkaline phosphatase OR alkaline phosphatase OR alkaline phosphatase, putative
H2O + Dihydroneopterin phosphate => Phosphate + Dihydroneopterin (rxn03168; conditional)
  requires: Dihydroneopterin triphosphate pyrophosphohydolase
H2O + 7,8-Dihydroneopterin 3'-triphosphate => PPi + 2 H+ + Dihydroneopterin phosphate (rxn03173; conditional)
  requires: Dihydroneopterin triphosphate pyrophosphohydolase OR Dihydroneopterin triphosphate pyrophosphohydolase type 2 OR Dihydroneopterin triphosphate pyrophosphohydrolase type 2
2 S-Adenosyl-L-methionine + 2,5-Diamino-6-(5'-triphosphoryl-3',4'-trihydroxy-2'-oxopentyl)- amino-4-oxopyrimidine <=> H2O + 2 S-Adenosyl-homocysteine + 2 H+ + 6-(3'-Triphosphoryl-1'-methylglyceryl)-7-methyl-7,8-dihydrobiopterin (rxn03471; gapfilling)
ADC => Pyruvate + H+ + ABEE (rxn03841; conditional)
  requires: Aminodeoxychorismate lyase (EC 4.1.3.38)
ATP + L-Glutamate + H4MPT => ADP + Phosphate + H+ + tetrahydrosarcinapterin (rxn10543; conditional)
H2O + 7,8-Dihydroneopterin 3'-triphosphate <=> H+ + Acetaldehyde + Triphosphate + 6-Carboxy-5,6,7,8-tetrahydropterin (rxn16806; conditional)
  requires: 6-carboxy-5,6,7,8-tetrahydropterin synthase (EC 4.1.2.50)
H+ + 6-Carboxy-5,6,7,8-tetrahydropterin => NH3 + 7-Carboxy-7-carbaguanine (rxn39964; conditional)
  requires: 7-carboxy-7-deazaguanine synthase (EC 4.3.99.3)
ATP + NH3 + 7-Carboxy-7-carbaguanine => H2O + ADP + Phosphate + H+ + 7-Cyano-7-deazaguanine (rxn16824; conditional)
  requires: 7-cyano-7-deazaguanine synthase (EC 6.3.4.20)